Organism: Escherichia fergusonii (strain ATCC 35469 / DSM 13698 / CCUG 18766 / IAM 14443 / JCM 21226 / LMG 7866 / NBRC 102419 / NCTC 12128 / CDC 0568-73)

Sub-pathway: (R)-pantoate from 3-methyl-2-oxobutanoate
Step 1 of 2: 3-methyl-2-oxobutanoate hydroxymethyltransferase, gene panB (EFER_0156), UniProt B7LW41, EC 2.1.2.11
  (6R)-5,10-methylene-5,6,7,8-tetrahydrofolate + 3-methyl-2-oxobutanoate + H2O = 2-dehydropantoate + (6S)-5,6,7,8-tetrahydrofolate [RHEA:11824]
  Cofactors: Mg(2+)
  Location: Cytoplasm
  Function: Catalyzes the reversible reaction in which hydroxymethyl group from 5,10-methylenetetrahydrofolate is transferred onto alpha-ketoisovalerate to form ketopantoate.
  Evidence for the pathway: by sequence model

Sub-pathway: beta-alanine from L-aspartate
Step 1 of 1: Aspartate 1-decarboxylase, gene panD (EFER_0152), UniProt B7LW38, EC 4.1.1.11
  L-aspartate + H(+) = beta-alanine + CO2 [RHEA:19497]
  Cofactors: pyruvate
  Location: Cytoplasm
  Function: Catalyzes the pyruvoyl-dependent decarboxylation of aspartate to produce beta-alanine.
  Evidence for the pathway: by sequence model

Sub-pathway: (R)-pantothenate from (R)-pantoate and beta-alanine
Step 1 of 1: Pantothenate synthetase, gene panC (EFER_0155), UniProt B7LW40, EC 6.3.2.1
  (R)-pantoate + beta-alanine + ATP = (R)-pantothenate + AMP + diphosphate + H(+) [RHEA:10912]
  Location: Cytoplasm
  Function: Catalyzes the condensation of pantoate with beta-alanine in an ATP-dependent reaction via a pantoyl-adenylate intermediate.
  Evidence for the pathway: by sequence model

Pathway: (R)-pantothenate biosynthesis (cofactor biosynthesis) in Escherichia fergusonii (strain ATCC 35469 / DSM 13698 / CCUG 18766 / IAM 14443 / JCM 21226 / LMG 7866 / NBRC 102419 / NCTC 12128 / CDC 0568-73).
